Mycotoxin biosynthesis: steps and enzymes across species (part 1 of 2)

Class: Mycotoxin biosynthesis. Curated in 79 organisms.

Members:
- Reducing polyketide synthase FUB1 (EC 2.3.1.-), 4 proteins
- Aspartate kinase FUB3 (EC 2.7.2.4), 3 proteins: L-aspartate + ATP = 4-phospho-L-aspartate + ADP
- Hydrolase FUB4 (EC 3.1.-.-), 3 proteins
- Homoserine O-acetyltransferase FUB5 (EC 2.3.1.31), 3 proteins: L-homoserine + acetyl-CoA = O-acetyl-L-homoserine + CoA
- Ene-reductase FUB6 (EC 1.-.-.-), 3 proteins
- Sulfhydrylase FUB7 (EC 2.5.1.-), 3 proteins
- Adenylate-forming reductase FUB8 (EC 1.2.1.-), 3 proteins
- Oxidase FUB9 (EC 1.-.-.-), 3 proteins
- Nonribosomal peptide synthetase ftmA (EC 6.3.3.-), 3 proteins: L-proline + L-tryptophan + 2 ATP = brevianamide F + 2 AMP + 2 diphosphate + 2 H(+)
- Tryprostatin B 6-hydroxylase ftmC (EC 1.14.14.118), 3 proteins: tryprostatin B + reduced [NADPH--hemoprotein reductase] + O2 = 6-hydroxytryprostatin B + oxidized [NADPH--hemoprotein reductase] + H2O + H(+)
- Verruculogen synthase ftmF (EC 1.14.11.38), 3 proteins: fumitremorgin B + 2-oxoglutarate + AH2 + 2 O2 = verruculogen + succinate + A + CO2 + H2O
- 12-alpha,13-alpha-dihydroxyfumitremorgin C prenyltransferase ftmH (EC 2.5.1.110), 3 proteins: 12alpha,13alpha-dihydroxyfumitremorgin C + dimethylallyl diphosphate = fumitremorgin B + diphosphate
- Nitrosuccinic acid decarboxylase npaB (EC 4.1.1.-), 2 proteins
- Averufin oxidase A (EC 1.-.-.-), 2 proteins
- Cytochrome P450 monooxygenase cypX (EC 1.-.-.-), 2 proteins
- Putative epoxide hydrolase (EC 3.-.-.-), 2 proteins
- Fatty acid synthase alpha subunit hexA (EC 2.3.1.86, 1.1.1.100, 2.3.1.41), 2 proteins: acetyl-CoA + n malonyl-CoA + 2n NADPH + 4n H(+) = a long-chain-acyl-CoA + n CoA + n CO2 + 2n NADP(+).; a fatty acyl-[ACP] + malonyl-[ACP] + H(+) = a 3-oxoacyl-[ACP] + holo-[ACP] + CO2; a (3R)-hydroxyacyl-[ACP] + NADP(+) = a 3-oxoacyl-[ACP] + NADPH + H(+)
- FAD-binding monooxygenase moxY (EC 1.14.13.-), 2 proteins
- Norsolorinic acid synthase (EC 2.3.1.221), 2 proteins: hexanoyl-[ACP] + 7 malonyl-CoA + 6 H(+) = noranthrone + holo-[ACP] + 7 CO2 + 7 CoA + 2 H2O
- Versicolorin B synthase (EC 4.2.1.143, 4.2.1.142), 2 proteins: (2S-3S)-versiconal hemiacetal = versicolorin B + H2O; (S)-5'-oxoaverantin + H(+) = (1'S,5'S)-averufin + H2O
- Versicolorin reductase 1 (EC 1.1.-.-), 2 proteins
- Highly reducing polyketide synthase (EC 2.3.1.-), 2 proteins
- Fusicoccadiene C-8 hydroxylase (EC 1.-.-.-), 2 proteins
- Fusicoccadiene synthase (EC 4.2.3.43, 2.5.1.29), 2 proteins: geranylgeranyl diphosphate = fusicocca-2,10(14)-diene + diphosphate; isopentenyl diphosphate + (2E,6E)-farnesyl diphosphate = (2E,6E,10E)-geranylgeranyl diphosphate + diphosphate
- UDP-glycosyltransferase (EC 2.4.1.-), 2 proteins: stromemycin aglycone + UDP-alpha-D-glucose = stromemycin + UDP + H(+)
- Citrinin polyketide synthase (EC 2.3.1.-), 2 proteins
- Non-reducing polyketide synthase CTB1 (EC 2.3.1.-), 2 proteins: 6 malonyl-CoA + acetyl-CoA + 6 H(+) = nor-toralactone + 6 CO2 + 7 CoA + 2 H2O
- O-methyltransferase CTB2 (EC 2.1.1.-), 2 proteins
- Dual O-methyltransferase/FAD-dependent monooxygenase CTB3 (EC 2.1.1.-, 1.-.-.-), 2 proteins: nor-toralactone + S-adenosyl-L-methionine = toralactone + S-adenosyl-L-homocysteine + H(+); toralactone + NADH + O2 + H(+) = 1-(3,4,5-trihydroxy-7-methoxynaphthalen-2-yl)propan-2-one + CO2 + NAD(+)
- FAD-dependent monooxygenase CTB5 (EC 1.-.-.-), 2 proteins
- Ketoreductase CTB6 (EC 1.-.-.-), 2 proteins
- Monooxygenase CTB7 (EC 1.-.-.-), 2 proteins
- Diels-Alderase fsa2 (EC 5.5.1.-), 2 proteins: (5S)-3-[(2E,6R,8E,10E,12E)-2,6-dimethyltetradeca-2,8,10,12-tetraenoyl]-5-(hydroxymethyl)pyrrolidine-2,4-dione = trichosetin
- Fusaric acid biosynthesis protein 2, 2 proteins
- Fusarin C synthetase (EC 2.3.1.-), 2 proteins
- 20-hydroxy-prefusarin hydrolase FUS2 (EC 3.7.1.-), 2 proteins
- Cytochrome P450 monooxygenase FUS8 (EC 1.-.-.-), 2 proteins
- Methyltransferase FUS9 (EC 2.1.1.-), 2 proteins
- Tryprostatin B synthase ftmB (EC 2.5.1.106), 2 proteins: brevianamide F + dimethylallyl diphosphate = tryprostatin B + diphosphate
- Fumitremorgin C synthase ftmE (EC 1.14.-.-, 1.14.19.71), 2 proteins: tryprostatin A + reduced [NADPH--hemoprotein reductase] + O2 = fumitremorgin C + oxidized [NADPH--hemoprotein reductase] + 2 H2O + H(+)
- Fumitremorgin C monooxygenase ftmG (EC 1.14.-.-, 1.14.14.119), 2 proteins: fumitremorgin C + 2 reduced [NADPH--hemoprotein reductase] + 2 O2 = 12alpha,13alpha-dihydroxyfumitremorgin C + 2 oxidized [NADPH--hemoprotein reductase] + 2 H2O + 2 H(+)
- Geranylgeranyl pyrophosphate synthase ltmG (EC 2.5.1.-, 2.5.1.1, 2.5.1.29, 2.5.1.10), 2 proteins: isopentenyl diphosphate + dimethylallyl diphosphate = (2E)-geranyl diphosphate + diphosphate; isopentenyl diphosphate + (2E)-geranyl diphosphate = (2E,6E)-farnesyl diphosphate + diphosphate; isopentenyl diphosphate + (2E,6E)-farnesyl diphosphate = (2E,6E,10E)-geranylgeranyl diphosphate + diphosphate
- Cytochrome P450 monooxygenase ltmK (EC 1.-.-.-), 2 proteins
- FAD-dependent monooxygenase ltmM (EC 1.-.-.-), 2 proteins
- Hybrid PKS-NRPS synthetase iliA (EC 2.3.1.-, 6.3.2.-), 2 proteins: L-tyrosine + holo-[ACP] + 7 malonyl-CoA + acetyl-CoA + 8 AH2 + 2 S-adenosyl-L-methionine + ATP + 4 H(+) = N-[(4E,6E,10S,12Z,14E)-6,10-dimethyl-3-oxohexadeca-4,6,12,14-tetraenoyl]-L-tyrosyl-[ACP] + 8 A + AMP + 2 S-adenosyl-L-homocysteine + 7 CO2 + diphosphate + 8 CoA + 6 H2O
- Trans-enoyl reductase iliB (EC 1.-.-.-), 2 proteins: N-[(4E,6E,10S,12Z,14E)-6,10-dimethyl-3-oxohexadeca-4,6,12,14-tetraenoyl]-L-tyrosyl-[ACP] = (3E,5S)-3-[(2E,4E,8S,10E,12Z)-1-hydroxy-4,8-dimethyltetradeca-2,4,10,12-tetraen-1-ylidene]-5-[(4-hydroxyphenyl)methyl]pyrrolidine-2,4-dione + holo-[ACP] + H(+)
- Cytochrome P450 monooxygenase iliC (EC 1.-.-.-), 2 proteins: (3E,5S)-3-[(2E,4E,8S,10E,12Z)-1-hydroxy-4,8-dimethyltetradeca-2,4,10,12-tetraen-1-ylidene]-5-[(4-hydroxyphenyl)methyl]pyrrolidine-2,4-dione + reduced [NADPH--hemoprotein reductase] + O2 = 3-[(2E,4E,8S,10E,12Z)-4,8-dimethyltetradeca-2,4,10,12-tetraenoyl]-4-hydroxy-5-(4-hydroxyphenyl)-1,2-dihydropyridin-2-one + oxidized [NADPH--hemoprotein reductase] + 2 H2O
- S-adenosyl-L-methionine-dependent Diels-Alderase iliD (EC 2.1.-.-), 2 proteins: 3-[(2E,4E,8S,10E,12Z)-4,8-dimethyltetradeca-2,4,10,12-tetraenoyl]-4-hydroxy-5-(4-hydroxyphenyl)-1,2-dihydropyridin-2-one = ilicicolin H
- Aminotransferase swnA (EC 2.6.1.-), 2 proteins
- Dioxygenase swnH1 (EC 1.14.11.-), 2 proteins
- Dioxygenase swnH2 (EC 1.14.11.-), 2 proteins
- PKS-NRPS hybrid synthetase swnK (EC 2.3.1.-), 2 proteins: L-pipecolate + malonyl-CoA + 2 NADPH + 4 H(+) = (8aS)-octahydroindolizin-1-one + CO2 + 2 NADP(+) + CoA + 2 H2O; L-pipecolate + malonyl-CoA + 3 NADPH + 5 H(+) = (1R,8aS)-octahydroindolizin-1-ol + CO2 + 3 NADP(+) + CoA + 2 H2O; L-pipecolate + malonyl-CoA + 3 NADPH + 5 H(+) = (1S,8aS)-octahydroindolizin-1-ol + CO2 + 3 NADP(+) + CoA + 2 H2O
- Oxidoreductase swnN (EC 1.3.1.-), 2 proteins
- Oxidoreductase swnR (EC 1.5.3.7), 2 proteins: L-pipecolate + O2 = L-1-piperideine-6-carboxylate + H2O2 + H(+)
- Probable cyclase otaY (EC 5.-.-.-), 2 proteins
- Highly reducing polyketide synthase otaA (EC 2.3.1.-), 2 proteins: 4 malonyl-CoA + acetyl-CoA + 5 NADPH + 9 H(+) = 7-methylmellein + 3 CO2 + 5 NADP(+) + 5 CoA + 4 H2O
- Nonribosomal peptide synthetase otaB (EC 6.3.2.-), 2 proteins: 7-carboxymellein + L-phenylalanine + ATP = ochratoxin B + ADP + phosphate + H(+)
- Cytochrome P450 monooxygenase otaC (EC 1.14.14.-), 2 proteins: 7-methylmellein + 3 reduced [NADPH--hemoprotein reductase] + 3 O2 = 7-carboxymellein + 3 oxidized [NADPH--hemoprotein reductase] + 4 H2O + 4 H(+)
- Geranylgeranyl pyrophosphate synthase penG (EC 2.5.1.-, 2.5.1.1, 2.5.1.29, 2.5.1.10), 2 proteins: isopentenyl diphosphate + dimethylallyl diphosphate = (2E)-geranyl diphosphate + diphosphate; isopentenyl diphosphate + (2E)-geranyl diphosphate = (2E,6E)-farnesyl diphosphate + diphosphate; isopentenyl diphosphate + (2E,6E)-farnesyl diphosphate = (2E,6E,10E)-geranylgeranyl diphosphate + diphosphate
- Cytochrome P450 monooxygenase ustC (EC 1.-.-.-), 2 proteins
- Cysteine desulfurase-like protein ustD (EC 2.-.-.-), 2 proteins
- Flavin-containing monooxygenase ustF2 (EC 1.8.-.-), 2 proteins
- Methyltransferase ustM (EC 2.1.1.-), 2 proteins
- Pyridoxamine 5'-phosphate oxidase family protein ustO (EC 1.-.-.-), 2 proteins
- Tyrosinase ustQ (EC 1.14.18.1), 2 proteins: 2 L-dopa + O2 = 2 L-dopaquinone + 2 H2O; L-tyrosine + O2 = L-dopaquinone + H2O
- Glutathione S-transferase-like protein ustS (EC 2.5.1.-), 2 proteins
- Efflux pump ustT, 2 proteins
- Oxidase ustYa (EC 1.-.-.-), 2 proteins
- Oxidase ustYb (EC 1.-.-.-), 2 proteins
- Cytochrome P450 monooxygenase aclB (EC 1.-.-.-), 1 protein
- Cytochrome P450 monooxygenase aclC (EC 1.-.-.-), 1 protein
- Thioredoxin reductase aclD (EC 1.8.1.-), 1 protein
- Dehydrogenase aclE (EC 1.-.-.-), 1 protein
- Aspirochlorine biosynthesis protein F, 1 protein
- Glutathione S-transferase aclG (EC 2.5.1.18), 1 protein: RX + glutathione = an S-substituted glutathione + a halide anion + H(+)
- Flavin-dependent halogenase aclH (EC 1.14.14.-), 1 protein
- Probable aminotransferase aclI (EC 2.6.1.-), 1 protein
- Dipeptidase aclJ (EC 3.4.13.19), 1 protein: an L-aminoacyl-L-amino acid + H2O = 2 an L-alpha-amino acid
- Gamma-glutamyl cyclotransferase aclK (EC 4.3.2.9), 1 protein: an alpha-(gamma-L-glutamyl)-L-amino acid = 5-oxo-L-proline + an L-alpha-amino acid
- Cytochrome P450 monooxygenase aclL (EC 1.-.-.-), 1 protein
- O-methyltransferase aclM (EC 2.1.1.-), 1 protein
- Aspirochlorine biosynthesis protein N, 1 protein
- Cytochrome P450 monooxygenase aclO (EC 1.-.-.-), 1 protein
- Nonribosomal peptide synthetase aclP (EC 6.3.2.-), 1 protein
- Thioredoxin reductase aclT (EC 1.8.1.-), 1 protein
- O-methyltransferase aclU (EC 2.1.1.-), 1 protein
- Nitrosuccinic acid synthase npaA (EC 1.14.13.248), 1 protein: L-aspartate + 3 NADPH + 3 O2 + 2 H(+) = 2-nitrobutanedioate + 3 NADP(+) + 4 H2O
- Cytochrome P450 monooxygenase ACRTS1 (EC 1.-.-.-), 1 protein
- Highly reducing polyketide synthase ACRTS2 (EC 2.3.1.-), 1 protein
- Abhydrolase domain-containing protein ACTT2 (EC 3.1.1.-), 1 protein
- Abhydrolase domain-containing protein ACTT2-1 (EC 3.1.1.-), 1 protein
- Abhydrolase domain-containing protein ACTT2-2 (EC 3.1.1.-), 1 protein
- Abhydrolase domain-containing protein ACTT2-3 (EC 3.1.1.-), 1 protein
- Enoyl-CoA hydratase ACTT3 (EC 4.2.1.17), 1 protein: a (3S)-3-hydroxyacyl-CoA = a (2E)-enoyl-CoA + H2O; a 4-saturated-(3S)-3-hydroxyacyl-CoA = a (3E)-enoyl-CoA + H2O
- Acyl-CoA synthetase ACTT5 (EC 6.2.1.-), 1 protein
- Enoyl-CoA hydratase ACTT6 (EC 4.2.1.-), 1 protein
- Nonribosomal peptide synthetase ACTTS1 (EC 6.3.2.-), 1 protein
- Trans-enoyl reductase ACTTS2 (EC 1.-.-.-), 1 protein
- Highly reducing polyketide synthase ACTTS3 (EC 2.3.1.-), 1 protein
- Nonribosomal peptide synthetase ACTTS4 (EC 6.3.2.-), 1 protein
- Acyl-CoA ligase AFT1-1 (EC 6.2.1.-), 1 protein
- Acyl-CoA dehydrogenase AFT10-1 (EC 1.-.-.-), 1 protein
- Cytochrome P450 monooxygenase AFT11-1 (EC 1.-.-.-), 1 protein
- Oxidoreductase AFT12-1 (EC 1.-.-.-), 1 protein
- Acyltransferase AFT15-1 (EC 2.3.1.-), 1 protein
- Reducing polyketide synthase AFT16-1 (EC 2.3.1.-), 1 protein
- Abhydrolase domain-containing protein AFT2-1 (EC 3.1.1.-), 1 protein
- Enoyl-CoA hydratase AFT3-1 (EC 4.2.1.17), 1 protein: a (3S)-3-hydroxyacyl-CoA = a (2E)-enoyl-CoA + H2O; a 4-saturated-(3S)-3-hydroxyacyl-CoA = a (3E)-enoyl-CoA + H2O
- Enoyl-CoA hydratase AFT6-1 (EC 4.2.1.-), 1 protein: a (3S)-3-hydroxyacyl-CoA = a (2E)-enoyl-CoA + H2O; a 4-saturated-(3S)-3-hydroxyacyl-CoA = a (3E)-enoyl-CoA + H2O
- Putative epoxide hydrolase AFT8 (EC 3.-.-.-), 1 protein
- Highly reducing polyketide synthase AFT9-1 (EC 2.3.1.-), 1 protein
- Aldo-keto reductase AFTS1 (EC 1.1.1.-), 1 protein
- Acyl-CoA ligase AKT1 (EC 6.2.1.-), 1 protein
- Abhydrolase domain-containing protein AKT2 (EC 3.1.1.-), 1 protein
- Enoyl-CoA hydratase AKT3-1 (EC 4.2.1.17), 1 protein: a (3S)-3-hydroxyacyl-CoA = a (2E)-enoyl-CoA + H2O; a 4-saturated-(3S)-3-hydroxyacyl-CoA = a (3E)-enoyl-CoA + H2O
- Enoyl-CoA hydratase AKT3-2 (EC 4.2.1.17), 1 protein: a (3S)-3-hydroxyacyl-CoA = a (2E)-enoyl-CoA + H2O; a 4-saturated-(3S)-3-hydroxyacyl-CoA = a (3E)-enoyl-CoA + H2O
- Hydroxymethylglutaryl-CoA synthase-like protein AKT4-1 (EC 2.3.3.-), 1 protein
- Enoyl-CoA hydratase AKT6-1 (EC 4.2.1.-), 1 protein
- Cytochrome P450 monooxygenase AKT7 (EC 1.-.-.-), 1 protein
- Threonine dehydratase-like protein AKTS1-1 (EC 4.3.1.-), 1 protein
- Highly reducing polyketide synthase ALT1 (EC 2.3.1.-), 1 protein
- Acyl-CoA synthetase ALT10 (EC 6.2.1.-), 1 protein
- Dioxygenase ALT11 (EC 1.14.11.-), 1 protein
- Nonribosomal peptide synthetase ALT12 (EC 6.3.2.-), 1 protein
- Bifunctional cytochrome P450/NADPH--P450 reductase ALT2 (EC 1.14.14.1, 1.6.2.4), 1 protein: an organic molecule + reduced [NADPH--hemoprotein reductase] + O2 = an alcohol + oxidized [NADPH--hemoprotein reductase] + H2O + H(+); 2 oxidized [cytochrome P450] + NADPH = 2 reduced [cytochrome P450] + NADP(+) + H(+)
- Dehydrogenase ALT3 (EC 1.14.11.-), 1 protein
- Aminotransferase ALT4 (EC 2.3.1.-), 1 protein
- NAD-dependent epimerase/dehydratase ALT6 (EC 1.1.1.-), 1 protein
- Sphingosine N-acyltransferase-like protein ALT7 (EC 2.3.1.-), 1 protein
- Tricarboxylate transporter ALT9, 1 protein
- AM-toxin synthetase AMT1 (EC 6.3.2.-), 1 protein
- Nonribosomal peptide synthetase AMT10 (EC 6.3.2.-), 1 protein
- AM-toxin biosynthesis protein 11, 1 protein
- AM-toxin biosynthesis protein 12, 1 protein
- AM-toxin biosynthesis protein 12-2, 1 protein
- Thioredoxin AMT13, 1 protein
- AM-toxin biosynthesis protein 14, 1 protein
- AM-toxin biosynthesis protein 15, 1 protein
- Phospho-2-dehydro-3-deoxyheptonate aldolase AMT16 (EC 2.5.1.54), 1 protein: D-erythrose 4-phosphate + phosphoenolpyruvate + H2O = 7-phospho-2-dehydro-3-deoxy-D-arabino-heptonate + phosphate
- Aldo-keto reductase AMT2 (EC 1.1.1.-), 1 protein
- Cytochrome P450 monooxygenase AMT3 (EC 1.-.-.-), 1 protein
- Thioesterase AMT4 (EC 3.1.-.-), 1 protein
- Transaminase AMT5 (EC 2.6.1.-), 1 protein
- Transaminase AMT5-2 (EC 2.6.1.-), 1 protein
- 3-isopropylmalate dehydrogenase AMT6 (EC 1.1.1.85), 1 protein: (2R,3S)-3-isopropylmalate + NAD(+) = 4-methyl-2-oxopentanoate + CO2 + NADH
- Isopropyl malate synthase AMT7 (EC 2.3.3.13), 1 protein: 3-methyl-2-oxobutanoate + acetyl-CoA + H2O = (2S)-2-isopropylmalate + CoA + H(+)
- Aconitase AMT8 (EC 4.2.1.-), 1 protein
- Aconitase AMT8-2 (EC 4.2.1.-), 1 protein
- O-methyltransferase AMT9 (EC 2.1.1.-), 1 protein
- Aphidicolan-16-beta-ol synthase (EC 4.2.3.42, 5.5.1.14), 1 protein: 9alpha-copalyl diphosphate + H2O = aphidicolan-16beta-ol + diphosphate; (2E,6E,10E)-geranylgeranyl diphosphate = 9alpha-copalyl diphosphate
- Geranylgeranyl pyrophosphate synthase (EC 2.5.1.-, 2.5.1.1, 2.5.1.29, 2.5.1.10), 1 protein: isopentenyl diphosphate + dimethylallyl diphosphate = (2E)-geranyl diphosphate + diphosphate; isopentenyl diphosphate + (2E)-geranyl diphosphate = (2E,6E)-farnesyl diphosphate + diphosphate; isopentenyl diphosphate + (2E,6E)-farnesyl diphosphate = (2E,6E,10E)-geranylgeranyl diphosphate + diphosphate
- Cytochrome P450 monooxygenase 1 (EC 1.-.-.-), 1 protein
- Cytochrome P450 monooxygenase 2 (EC 1.-.-.-), 1 protein
- Highly reducing polyketide synthase bet1 (EC 2.3.1.-), 1 protein: 7 malonyl-CoA + acetyl-CoA + 10 AH2 + 5 S-adenosyl-L-methionine + 2 H(+) = dehydroprobetaenone I + 10 A + 5 S-adenosyl-L-homocysteine + 7 CO2 + 8 CoA + 6 H2O
- Cytochrome P450 monooxygenase bet2 (EC 1.-.-.-), 1 protein: dehydroprobetaenone I + NADPH + O2 + H(+) = epoxybetaenone + NADP(+) + H2O; dehydroprobetaenone I + 3 NADPH + 3 O2 + 3 H(+) = betaenone C + 3 NADP(+) + 3 H2O
- Trans-enoyl reductase bet3 (EC 1.-.-.-), 1 protein: 7 malonyl-CoA + acetyl-CoA + 10 AH2 + 5 S-adenosyl-L-methionine + 2 H(+) = dehydroprobetaenone I + 10 A + 5 S-adenosyl-L-homocysteine + 7 CO2 + 8 CoA + 6 H2O
- Short-chain dehydrogenase/reductase bet4 (EC 1.1.1.-), 1 protein: dehydroprobetaenone I + AH2 = probetaenone I + A
- FAD-linked oxidoreductase orf1 (EC 1.-.-.-), 1 protein: betaenone C = betaenone A
- Versiconal hemiacetal acetate esterase (EC 3.1.1.94), 1 protein: (2S,3S)-versiconal hemiacetal acetate + H2O = (2S-3S)-versiconal hemiacetal + acetate + H(+); (3S)-versiconol acetate + H2O = (S)-versiconol + acetate + H(+)
- Norsolorinic acid ketoreductase nor1 (EC 1.1.1.349), 1 protein: (1'S)-averantin + NADP(+) = norsolorinic acid + NADPH + H(+)
- 5'-hydroxyaverantin dehydrogenase (EC 1.1.1.352), 1 protein: (1'S,5'S)-5'-hydroxyaverantin + NAD(+) = (S)-5'-oxoaverantin + NADH + H(+); (1'S,5'R)-5'-hydroxyaverantin + NAD(+) = (S)-5'-oxoaverantin + NADH + 2 H(+)
- Averantin hydroxylase (EC 1.14.14.116), 1 protein: (1'S)-averantin + reduced [NADPH--hemoprotein reductase] + O2 = (1'S,5'R)-5'-hydroxyaverantin + oxidized [NADPH--hemoprotein reductase] + H2O; (1'S)-averantin + reduced [NADPH--hemoprotein reductase] + O2 = (1'S,5'S)-5'-hydroxyaverantin + oxidized [NADPH--hemoprotein reductase] + H2O + H(+)
- Dothistromin biosynthesis peroxidase dotB (EC 1.11.-.-), 1 protein
- Fatty acid synthase beta subunit hexB (EC 2.3.1.86, 3.1.2.14, 4.2.1.59, 1.3.1.9, 2.3.1.38, 2.3.1.39), 1 protein: acetyl-CoA + n malonyl-CoA + 2n NADPH + 4n H(+) = a long-chain-acyl-CoA + n CoA + n CO2 + 2n NADP(+).; holo-[ACP] + acetyl-CoA = acetyl-[ACP] + CoA; holo-[ACP] + malonyl-CoA = malonyl-[ACP] + CoA; a (3R)-hydroxyacyl-[ACP] = a (2E)-enoyl-[ACP] + H2O; a 2,3-saturated acyl-[ACP] + NAD(+) = a (2E)-enoyl-[ACP] + NADH + H(+); (9Z)-octadecenoyl-[ACP] + H2O = (9Z)-octadecenoate + holo-[ACP] + H(+)
- Monooxygenase hypC (EC 1.-.-.-), 1 protein
- Norsolorinic acid reductase B (EC 1.1.1.-), 1 protein
- Oxidoreductase ordB (EC 1.-.-.-), 1 protein
- Versicolorin B desaturase (EC 1.14.19.n5), 1 protein: versicolorin B + NADPH + O2 + H(+) = versicolorin A + NADP(+) + 2 H2O
- Ascochitine biosynthesis cluster protein 8, 1 protein
- Aldehyde dehydrogenase (EC 1.2.1.3), 1 protein: an aldehyde + NAD(+) + H2O = a carboxylate + NADH + 2 H(+)
- Glyoxylase-like domain-containing protein, 1 protein
- Ascochitine biosynthesis cluster protein 2, 1 protein
- 2-oxoglutarate-dependent dioxygenase (EC 1.14.-.-), 1 protein
- Esterase (EC 3.1.2.-), 1 protein
- Dehydrogenase (EC 1.1.-.-), 1 protein
- Non-reducing polyketide synthase AC (EC 2.3.1.-), 1 protein
- Isochorismatase-like protein asqB (EC 3.-.-.-), 1 protein: [(1'E)-5'-(3',3'-dimethyloxiran-2'-yl)-3'-hydroxy-3'-methylpent-1'-en-1'-yl]-quinolinone B = yaequinolone C
- Dehydratase asqC (EC 4.2.1.-), 1 protein: [(1'E)-5'-(3',3'-dimethyloxiran-2'-yl)-3'-hydroxy-3'-methylpent-1'-en-1'-yl]-quinolinone B = (1'E,3'E)-5-(3,3-dimethyloxiran-2-yl)-3-methylhexa-1,3-dienyl-quinolinone B + H2O
- O-methyltransferase asqD (EC 2.1.1.-), 1 protein
- Short chain dehydrogenase asqE (EC 1.1.1.1), 1 protein: a primary alcohol + NAD(+) = an aldehyde + NADH + H(+); a secondary alcohol + NAD(+) = a ketone + NADH + H(+)
- FAD-dependent monooxygenase asqG (EC 1.-.-.-), 1 protein: [(1'E)-3'-hydroxy-3',7'-dimethylocta-1',6'-dien-1'-yl]-quinolinone B + NADPH + O2 + H(+) = [(1'E)-5'-(3',3'-dimethyloxiran-2'-yl)-3'-hydroxy-3'-methylpent-1'-en-1'-yl]-quinolinone B + NADP(+) + H2O
- FAD-linked oxidoreductase asqF (EC 1.1.99.-), 1 protein: peniprequinolone + A = yaequinolone E + AH2
- Prenyltransferase asqH1 (EC 2.5.1.-), 1 protein: quinolinone B + dimethylallyl diphosphate = peniprequinolone + diphosphate
- Prenyltransferase asqH2 (EC 2.5.1.-), 1 protein: yaequinolone E + dimethylallyl diphosphate + H2O = [(1'E)-3'-hydroxy-3',7'-dimethylocta-1',6'-dien-1'-yl]-quinolinone B + diphosphate
- Cyclopenase asqI (EC 4.1.99.27), 1 protein: (-)-cyclopenine = viridicatin + methyl isocyanate + H(+); (-)-4'-methoxycyclopenine = 4'-methoxyviridicatin + methyl isocyanate + H(+)
- Iron/alpha-ketoglutarate-dependent dioxygenase asqJ (EC 1.14.11.81), 1 protein: (-)-4'-methoxycyclopeptine + 2-oxoglutarate + O2 = (Z)-4'-methoxydehydrocyclopeptine + succinate + CO2 + H2O; (Z)-4'-methoxydehydrocyclopeptine + 2-oxoglutarate + O2 = (-)-4'-methoxycyclopenine + succinate + CO2; (-)-cyclopeptine + 2-oxoglutarate + O2 = (Z)-dehydrocyclopeptine + succinate + CO2 + H2O; (Z)-dehydrocyclopeptine + 2-oxoglutarate + O2 = (-)-cyclopenine + succinate + CO2
- Nonribosomal peptide synthetase asqK (EC 6.3.2.-, 6.3.2.40), 1 protein: O-methyl-L-tyrosine + anthranilate + S-adenosyl-L-methionine + 2 ATP = (-)-4'-methoxycyclopeptine + 2 AMP + S-adenosyl-L-homocysteine + 2 diphosphate + 2 H(+); anthranilate + L-phenylalanine + S-adenosyl-L-methionine + 2 ATP = cyclopeptine + 2 AMP + S-adenosyl-L-homocysteine + 2 diphosphate + 2 H(+)
- Cytochrome P450 monooxygenase asqL (EC 1.-.-.-), 1 protein
- Monooxygenase asqM (EC 1.-.-.-), 1 protein
- O-methyltransferase asqN (EC 2.1.1.-), 1 protein
- Quinolone epoxide rearrangement protein asqO (EC 4.2.-.-), 1 protein: (1'E,3'E)-5-(3,3-dimethyloxiran-2-yl)-3-methylhexa-1,3-dienyl-quinolinone B = aspoquinolone A; (1'E,3'E)-5-(3,3-dimethyloxiran-2-yl)-3-methylhexa-1,3-dienyl-quinolinone B = aspoquinolone B
- Cytochrome P450 monooxygenase ataF (EC 1.-.-.-), 1 protein
- Acetyltransferase ataH (EC 2.3.1.-), 1 protein
- Trimodular acetylaranotin synthesis protein ataIMG (EC 2.6.1.-, 2.1.1.-, 2.5.1.18), 1 protein: RX + glutathione = an S-substituted glutathione + a halide anion + H(+)
- Dipeptidase ataJ (EC 3.4.13.19), 1 protein: an L-aminoacyl-L-amino acid + H2O = 2 an L-alpha-amino acid
- Acetylaranotin biosynthesis cluster protein L, 1 protein
- Nonribosomal peptide synthetase ataP (EC 6.3.2.-), 1 protein
- Acetylaranotin bis-thiomethyltransferase (EC 2.1.1.-), 1 protein
- Bimodular acetylaranotin synthesis protein ataTC (EC 1.8.1.-, 1.-.-.-), 1 protein
- Cytochrome P450 monooxygenase ataY (EC 1.-.-.-), 1 protein
- Highly reducing polyketide synthase ctvA (EC 2.3.1.-), 1 protein
- Methyltransferase ctvB (EC 2.1.1.-), 1 protein
- FAD-dependent monooxygenase ctvC (EC 1.-.-.-), 1 protein
- Terpene cyclase ctvD (EC 5.4.99.-), 1 protein
- Cytochrome P450 monooxygenase AtmP (EC 1.-.-.-), 1 protein
- Terpene cyclase atmA (EC 5.4.99.-), 1 protein
- Terpene cyclase atmB (EC 4.2.3.-), 1 protein
- Prenyl transferase atmC (EC 2.5.1.-), 1 protein
- Indole diterpene prenyltransferase atmD (EC 2.5.1.-), 1 protein
- Geranylgeranyl pyrophosphate synthase atmG (EC 2.5.1.-, 2.5.1.1, 2.5.1.29, 2.5.1.10), 1 protein: isopentenyl diphosphate + dimethylallyl diphosphate = (2E)-geranyl diphosphate + diphosphate; isopentenyl diphosphate + (2E)-geranyl diphosphate = (2E,6E)-farnesyl diphosphate + diphosphate; isopentenyl diphosphate + (2E,6E)-farnesyl diphosphate = (2E,6E,10E)-geranylgeranyl diphosphate + diphosphate
- FAD-dependent monooxygenase atmM (EC 1.-.-.-), 1 protein
- Cytochrome P450 monooxygenase atmQ (EC 1.-.-.-), 1 protein
- Core atranone cluster (CAC) protein 1, 1 protein
- Short-chain dehydrogenase/reductase ATR10 (EC 1.-.-.-), 1 protein
- Core atranone cluster (CAC) protein 11, 1 protein
- O-methyltransferase ATR12 (EC 2.1.1.-), 1 protein
- Terpene cyclase ATR13 (EC 4.2.3.-), 1 protein
- Cytochrome P450 monooxygenase ATR14 (EC 1.-.-.-), 1 protein
- Cytochrome P450 monooxygenase ATR2 (EC 1.-.-.-), 1 protein
- Cytochrome P450 monooxygenase ATR3 (EC 1.-.-.-), 1 protein
- Cytochrome P450 monooxygenase ATR4 (EC 1.-.-.-), 1 protein
- Polyketide transferase ATR5 (EC 2.3.-.-), 1 protein
- Highly reducing polyketide synthase ATR6 (EC 2.3.1.-), 1 protein
- Short-chain dehydrogenase/reductase ATR7 (EC 1.-.-.-), 1 protein
- Baeyer-Villiger monooxygenase ATR8 (EC 1.14.13.-), 1 protein
- Short-chain dehydrogenase/reductase ATR9 (EC 1.-.-.-), 1 protein
- Dothistromin biosynthesis peroxidase dotB (EC 1.11.1.-), 1 protein
- Thioredoxin reductase BoyT (EC 1.8.1.-), 1 protein
- Thiohydrolase (EC 3.1.-.-), 1 protein
- Cytochrome P450 monooxygenase orf3 (EC 1.-.-.-), 1 protein
- Cytochrome P450 monooxygenase orf4 (EC 1.-.-.-), 1 protein
- Cytochrome P450 monooxygenase orf5 (EC 1.-.-.-), 1 protein
- Cytochrome P450 monooxygenase orf6 (EC 1.-.-.-), 1 protein
- Cytochrome P450 monooxygenase bsc11 (EC 1.-.-.-), 1 protein
- Cytochrome P450 monooxygenase bsc2 (EC 1.-.-.-), 1 protein
- Short-chain dehydrogenase/reductase bsc3 (EC 1.-.-.-), 1 protein
- Cytochrome P450 monooxygenase bsc5 (EC 1.-.-.-), 1 protein
- 16-O-methyltransferase bsc6 (EC 2.1.1.-), 1 protein
- Fusicoccadiene 8-ol C-16 hydroxylase (EC 1.-.-.-), 1 protein
- Alpha-ketoglutarate-dependent dioxygenase bsc9 (EC 1.14.11.-), 1 protein
- Hybrid PKS-NRPS synthetase buaA (EC 2.3.1.-, 6.3.2.-), 1 protein
- Glycosyltransferase buaB (EC 2.4.1.-), 1 protein
- Trans-enoyl reductase buaC (EC 1.-.-.-), 1 protein
- Cytochrome P450 monooxygenase buaD (EC 1.-.-.-), 1 protein
- Proline hydroxylase buaE (EC 1.14.11.-), 1 protein
- Burnettramic acids biosynthesis cluster protein E, 1 protein
- Cytochrome P450 monooxygenase buaG (EC 1.-.-.-), 1 protein
- Longiborneol synthase CLM1 (EC 4.2.3.-), 1 protein: (2E,6E)-farnesyl diphosphate + H2O = (-)-longiborneol + diphosphate
- Cytochrome P450 monooxygenase CLM2 (EC 1.-.-.-), 1 protein: (-)-longiborneol + reduced [NADPH--hemoprotein reductase] + O2 = culmorin + oxidized [NADPH--hemoprotein reductase] + H2O + H(+)
- Fatty acid synthase subunit alpha (EC 2.3.1.86, 1.1.1.100, 2.3.1.41), 1 protein: acetyl-CoA + n malonyl-CoA + 2n NADPH + 4n H(+) = a long-chain-acyl-CoA + n CoA + n CO2 + 2n NADP(+).; a fatty acyl-[ACP] + malonyl-[ACP] + H(+) = a 3-oxoacyl-[ACP] + holo-[ACP] + CO2; a (3R)-hydroxyacyl-[ACP] + NADP(+) = a 3-oxoacyl-[ACP] + NADPH + H(+)
- Fatty acid synthase subunit beta (EC 2.3.1.86, 3.1.2.14, 4.2.1.59, 1.3.1.9, 2.3.1.38, 2.3.1.39), 1 protein: acetyl-CoA + n malonyl-CoA + 2n NADPH + 4n H(+) = a long-chain-acyl-CoA + n CoA + n CO2 + 2n NADP(+).; holo-[ACP] + acetyl-CoA = acetyl-[ACP] + CoA; holo-[ACP] + malonyl-CoA = malonyl-[ACP] + CoA; a (3R)-hydroxyacyl-[ACP] = a (2E)-enoyl-[ACP] + H2O; a 2,3-saturated acyl-[ACP] + NAD(+) = a (2E)-enoyl-[ACP] + NADH + H(+); (9Z)-octadecenoyl-[ACP] + H2O = (9Z)-octadecenoate + holo-[ACP] + H(+)
- Gramillins biosynthetic cluster protein FGSG_00038, 1 protein
- Gramillins biosynthetic cluster protein FGSG_00039, 1 protein
- Methyltransferase FGSG_00040 (EC 2.1.1.-), 1 protein
- Thioredoxin reductase FGSG_00043 (EC 1.8.1.-), 1 protein
- AB hydrolase superfamily protein FGSG_00044 (EC 3.-.-.-), 1 protein
- Probable thioesterase FGSG_00047 (EC 3.1.-.-), 1 protein
- 2-oxoglutarate-dependent dioxygenase FGSG_00048 (EC 1.14.-.-), 1 protein
- NADH:flavin oxidoreductase FG08077 (EC 1.6.-.-), 1 protein
- Amidase FG08078 (EC 3.5.1.-), 1 protein
- Cytochrome P450 monooxygenase FG08079 (EC 1.-.-.-), 1 protein
- 2-oxoglutarate-dependent dioxygenase FG08081 (EC 1.14.-.-), 1 protein
- Putative acetyltransferase FG08082 (EC 2.3.1.-), 1 protein
- Glutamate decarboxylase-like protein FG08083 (EC 4.1.1.-), 1 protein
- Cytochrome P450 monooxygenase FGSG_15680 (EC 1.-.-.-), 1 protein
- Gramillins biosynthetic cluster protein FGSG_11657, 1 protein
- AB hydrolase superfamily protein FGSG_00045 (EC 3.-.-.-), 1 protein
- Aminotransferase FGSG_00049 (EC 2.6.1.-), 1 protein
- Nonribosomal peptide synthetase GRA1 (EC 6.3.2.-), 1 protein
- Non-reducing polyketide synthase ZEA1 (EC 2.3.1.-), 1 protein
- Highly reducing polyketide synthase ZEA2 (EC 2.3.1.-), 1 protein
- FAD-linked oxidoreductase ZEB1 (EC 1.-.-.-), 1 protein
- Polyketide synthase-nonribosomal peptide synthetase (EC 2.3.1.-, 6.3.2.-), 1 protein
- Ketocytochalasin monooxygenase (EC 1.14.13.-), 1 protein: ketocytochalasin + NADPH + O2 + H(+) = iso-precytochalasin + NADP(+) + H2O; iso-precytochalasin + NADPH + O2 + H(+) = cytochalasin Z16 + NADP(+) + H2O
- Trans-enoyl reductase ccsC (EC 1.-.-.-), 1 protein
- Cytochrome P450 monooxygenase ccsD (EC 1.-.-.-), 1 protein
- Hydrolyase ccsE (EC 3.7.1.-), 1 protein
- Diels-Alderase ccsF (EC 5.5.1.-), 1 protein
- Cytochrome P450 monooxygenase ccsG (EC 1.-.-.-), 1 protein
- FAD-dependent monooxygenase cctM (EC 1.-.-.-), 1 protein
- Cyclochlorotine synthetase (EC 6.3.2.-), 1 protein
- Transacylase cctO (EC 2.3.1.-), 1 protein
- Phenylalanine aminomutase (L-beta-phenylalanine forming) (EC 5.4.3.10), 1 protein: L-phenylalanine = (3R)-beta-phenylalanine
- Chlorinase cctP2 (EC 2.5.1.-), 1 protein
- MFS-type transporter cctQ, 1 protein
- Hydroxylase cctR (EC 1.-.-.-), 1 protein
- ABC-type transporter cctS, 1 protein
- Esterase mpl1 (EC 3.1.2.-), 1 protein
- 2-oxoglutarate-dependent dioxygenase mpl2 (EC 1.14.-.-), 1 protein
- Aldehyde dehydrogenase mpl4 (EC 1.2.1.3), 1 protein: an aldehyde + NAD(+) + H2O = a carboxylate + NADH + 2 H(+)
- Short chain dehydrogenase mpl6 (EC 1.1.1.-), 1 protein
- Dehydrogenase mpl7 (EC 1.1.-.-), 1 protein
- Esterase citA (EC 3.1.2.-), 1 protein
- 2-oxoglutarate-dependent dioxygenase citB (EC 1.14.-.-), 1 protein
- Dehydrogenase citC (EC 1.1.-.-), 1 protein
- Aldehyde dehydrogenase citD (EC 1.2.1.3), 1 protein: an aldehyde + NAD(+) + H2O = a carboxylate + NADH + 2 H(+)
- Short chain dehydrogenase citE (EC 1.1.1.-), 1 protein
- Dehydratase CTB10 (EC 1.-.-.-), 1 protein
- Fasciclin-like arabinogalactan protein CTB11, 1 protein
- Multicopper oxidase CTB12 (EC 1.-.-.-), 1 protein
- Hydroxylase/desaturase CTB9 (EC 1.-.-.-), 1 protein
- Highly reducing polyketide synthase curS1 (EC 2.3.1.-), 1 protein
- Non-reducing polyketide synthase curS2 (EC 2.3.1.-), 1 protein
- Methyltransferase/ribosomally synthesized cyclic peptide dendrothelin A precursor dbihMA (EC 2.1.1.-), 1 protein
- Prolyl oligopeptidase dbiP (EC 3.4.21.26), 1 protein: Hydrolysis of Pro-|-Xaa >> Ala-|-Xaa in oligopeptides.
- Decarboxylase DEC1 (EC 4.1.1.-), 1 protein
- 3-hydroxyacyl-CoA dehydrogenase-like protein LAM1 (EC 1.1.-.-), 1 protein
- Dehydrogenase OXI1 (EC 1.1.1.1), 1 protein: a primary alcohol + NAD(+) = an aldehyde + NADH + H(+); a secondary alcohol + NAD(+) = a ketone + NADH + H(+)
- Reducing polyketide synthase PKS1 (EC 2.3.1.-), 1 protein
- Reducing polyketide synthase PKS2 (EC 2.3.1.-), 1 protein
- NADP-dependent oxidoreductase RED1 (EC 1.-.-.-), 1 protein
- Dehydrogenase RED2 (EC 1.1.1.1), 1 protein: a primary alcohol + NAD(+) = an aldehyde + NADH + H(+); a secondary alcohol + NAD(+) = a ketone + NADH + H(+)
- Dehydrogenase RED3 (EC 1.1.1.1), 1 protein: a primary alcohol + NAD(+) = an aldehyde + NADH + H(+); a secondary alcohol + NAD(+) = a ketone + NADH + H(+)
- Probable esterase TOX9 (EC 3.1.2.-), 1 protein
- Polyketide synthase-related protein Dhc1 (EC 2.3.1.-), 1 protein
- Highly reducing polyketide synthase Dhc3 (EC 2.3.1.-), 1 protein
- Non-reducing polyketide synthase Dhc5 (EC 2.3.1.-), 1 protein
- Trans-enoyl reductase eqxC (EC 1.-.-.-), 1 protein: L-serine + 7 malonyl-CoA + acetyl-CoA + 2 S-adenosyl-L-methionine + 8 NADPH + ATP + 11 H(+) = (5S)-3-[(2E,6R,8E,10E,12E)-2,6-dimethyltetradeca-2,8,10,12-tetraenoyl]-5-(hydroxymethyl)pyrrolidine-2,4-dione + AMP + 2 S-adenosyl-L-homocysteine + 7 CO2 + diphosphate + 8 NADP(+) + 8 CoA + 6 H2O
- Methyltransferase eqxD (EC 2.1.1.-), 1 protein: trichosetin + S-adenosyl-L-methionine = equisetin + S-adenosyl-L-homocysteine + H(+)
- Cytochrome P450 monooxygenase eqxH (EC 1.-.-.-), 1 protein
- Equisetin synthetase eqxS (EC 2.3.1.-, 6.3.2.-), 1 protein: L-serine + 7 malonyl-CoA + acetyl-CoA + 2 S-adenosyl-L-methionine + 8 NADPH + ATP + 11 H(+) = (5S)-3-[(2E,6R,8E,10E,12E)-2,6-dimethyltetradeca-2,8,10,12-tetraenoyl]-5-(hydroxymethyl)pyrrolidine-2,4-dione + AMP + 2 S-adenosyl-L-homocysteine + 7 CO2 + diphosphate + 8 NADP(+) + 8 CoA + 6 H2O
